decamethrin (part 2 of 5)
Rattus norvegicus, Comparative Toxicogenomics Database, MeSH C017180

- [cypermethrin co-treated with decamethrin co-treated with fenvalerate co-treated with cyhalothrin co-treated with Allethrins] results in increased expression of DNMT3A mRNA (PMID 34896426)
- [fenvalerate co-treated with Allethrins co-treated with cypermethrin co-treated with decamethrin co-treated with cyhalothrin] results in increased expression of DNMT3A mRNA (PMID 36053783)
- [Allethrins co-treated with cyhalothrin co-treated with cypermethrin co-treated with decamethrin co-treated with fenvalerate] results in decreased expression of DNMT3B mRNA (PMID 33051911)
- [cypermethrin co-treated with decamethrin co-treated with fenvalerate co-treated with cyhalothrin co-treated with Allethrins] affects the expression of DNMT3B mRNA (PMID 34896426)
- [cypermethrin co-treated with decamethrin co-treated with fenvalerate co-treated with cyhalothrin co-treated with Allethrins] results in increased expression of DNMT3B mRNA (PMID 33396045)
- [fenvalerate co-treated with Allethrins co-treated with cypermethrin co-treated with decamethrin co-treated with cyhalothrin] results in decreased expression of DNMT3B mRNA (PMID 36053783)
- decamethrin inhibits the reaction [[Quinpirole binds to and results in increased activity of DRD2 protein] which results in increased uptake of Dopamine] (PMID 10936494)
- [cypermethrin co-treated with decamethrin co-treated with fenvalerate co-treated with cyhalothrin co-treated with Allethrins] results in decreased expression of DUOX2 protein (PMID 34896426)
- [cypermethrin co-treated with decamethrin co-treated with fenvalerate co-treated with cyhalothrin co-treated with Allethrins] results in decreased expression of ECEL1 protein (PMID 34896426)
- [cypermethrin co-treated with decamethrin co-treated with fenvalerate co-treated with cyhalothrin co-treated with Allethrins] results in decreased expression of ELAC2 protein (PMID 34896426)
- [Allethrins co-treated with cyhalothrin co-treated with cypermethrin co-treated with decamethrin co-treated with fenvalerate] affects the expression of EP300 mRNA (PMID 33051911)
- [cypermethrin co-treated with decamethrin co-treated with fenvalerate co-treated with cyhalothrin co-treated with Allethrins] results in decreased expression of EP300 mRNA (PMID 33396045, 34896426)
- [fenvalerate co-treated with Allethrins co-treated with cypermethrin co-treated with decamethrin co-treated with cyhalothrin] results in decreased expression of EP300 mRNA (PMID 36053783)
- [cypermethrin co-treated with decamethrin co-treated with fenvalerate co-treated with cyhalothrin co-treated with Allethrins] results in decreased expression of EPHA3 protein (PMID 34896426)
- [cypermethrin co-treated with decamethrin co-treated with fenvalerate co-treated with cyhalothrin co-treated with Allethrins] results in decreased expression of EPHA6 protein (PMID 34896426)
- [cypermethrin co-treated with decamethrin co-treated with fenvalerate co-treated with cyhalothrin co-treated with Allethrins] results in increased expression of ERBB3 protein (PMID 34896426)
- [cypermethrin co-treated with decamethrin co-treated with fenvalerate co-treated with cyhalothrin co-treated with Allethrins] results in decreased expression of ERC2 protein (PMID 34896426)
- [cypermethrin co-treated with decamethrin co-treated with fenvalerate co-treated with cyhalothrin co-treated with Allethrins] results in decreased expression of ERCC3 protein (PMID 34896426)
- [cypermethrin co-treated with decamethrin co-treated with fenvalerate co-treated with cyhalothrin co-treated with Allethrins] results in decreased expression of ESM1 protein (PMID 34896426)
- [cypermethrin co-treated with decamethrin co-treated with fenvalerate co-treated with cyhalothrin co-treated with Allethrins] results in decreased expression of EXOC3 protein (PMID 34896426)
- [Allethrins co-treated with cyhalothrin co-treated with cypermethrin co-treated with decamethrin co-treated with fenvalerate] results in increased expression of EZH2 mRNA (PMID 33051911)
- [cypermethrin co-treated with decamethrin co-treated with fenvalerate co-treated with cyhalothrin co-treated with Allethrins] affects the expression of EZH2 mRNA (PMID 33396045)
- [cypermethrin co-treated with decamethrin co-treated with fenvalerate co-treated with cyhalothrin co-treated with Allethrins] results in decreased expression of EZH2 mRNA (PMID 34896426)
- [fenvalerate co-treated with Allethrins co-treated with cypermethrin co-treated with decamethrin co-treated with cyhalothrin] results in increased expression of EZH2 mRNA (PMID 36053783)
- [cypermethrin co-treated with decamethrin co-treated with fenvalerate co-treated with cyhalothrin co-treated with Allethrins] results in decreased expression of FARP1 protein (PMID 34896426)
- [cypermethrin co-treated with decamethrin co-treated with fenvalerate co-treated with cyhalothrin co-treated with Allethrins] results in decreased expression of FBLN5 protein (PMID 34896426)
- [cypermethrin co-treated with decamethrin co-treated with fenvalerate co-treated with cyhalothrin co-treated with Allethrins] results in increased expression of FEM1B protein (PMID 34896426)
- [cypermethrin co-treated with decamethrin co-treated with fenvalerate co-treated with cyhalothrin co-treated with Allethrins] results in decreased expression of FHL5 protein (PMID 34896426)
- [cypermethrin co-treated with decamethrin co-treated with fenvalerate co-treated with cyhalothrin co-treated with Allethrins] results in decreased expression of FLT1 protein (PMID 34896426)
- [cypermethrin co-treated with decamethrin co-treated with fenvalerate co-treated with cyhalothrin co-treated with Allethrins] results in decreased expression of FLT4 protein (PMID 34896426)
- [cypermethrin co-treated with decamethrin co-treated with fenvalerate co-treated with cyhalothrin co-treated with Allethrins] results in increased expression of FSHB protein (PMID 34896426)
- [fenvalerate co-treated with Allethrins co-treated with cypermethrin co-treated with decamethrin co-treated with cyhalothrin] results in increased expression of FSHB protein (PMID 36053783)
- [Allethrins co-treated with cyhalothrin co-treated with cypermethrin co-treated with decamethrin co-treated with fenvalerate] affects the expression of FSHR mRNA (PMID 33051911)
- [cypermethrin co-treated with decamethrin co-treated with fenvalerate co-treated with cyhalothrin co-treated with Allethrins] results in increased expression of FSHR mRNA (PMID 33396045, 34896426)
- [fenvalerate co-treated with Allethrins co-treated with cypermethrin co-treated with decamethrin co-treated with cyhalothrin] results in decreased expression of FSHR mRNA (PMID 36053783)
- [cypermethrin co-treated with decamethrin co-treated with fenvalerate co-treated with cyhalothrin co-treated with Allethrins] results in decreased expression of GARS1 protein (PMID 34896426)
- [Allethrins co-treated with cyhalothrin co-treated with cypermethrin co-treated with decamethrin co-treated with fenvalerate] affects the expression of GATA4 mRNA (PMID 33051911)
- [cypermethrin co-treated with decamethrin co-treated with fenvalerate co-treated with cyhalothrin co-treated with Allethrins] affects the expression of GATA4 mRNA (PMID 34896426)
- [fenvalerate co-treated with Allethrins co-treated with cypermethrin co-treated with decamethrin co-treated with cyhalothrin] results in decreased expression of GATA4 mRNA (PMID 36053783)
- [cypermethrin co-treated with decamethrin co-treated with fenvalerate co-treated with cyhalothrin co-treated with Allethrins] results in decreased expression of GC protein (PMID 34896426)
- Acetylcysteine inhibits the reaction [decamethrin results in increased expression of GCLC mRNA] (PMID 17540521)
- Acetylcysteine inhibits the reaction [decamethrin results in increased expression of GCLC protein] (PMID 17540521)
- Buthionine Sulfoximine inhibits the reaction [decamethrin results in increased expression of GCLC mRNA] (PMID 23585199)
- [cypermethrin co-treated with decamethrin co-treated with fenvalerate co-treated with cyhalothrin co-treated with Allethrins] results in decreased expression of GCLC protein (PMID 34896426)
- [Allethrins co-treated with cyhalothrin co-treated with cypermethrin co-treated with decamethrin co-treated with fenvalerate] results in decreased expression of GDNF mRNA (PMID 33051911)
- [cypermethrin co-treated with decamethrin co-treated with fenvalerate co-treated with cyhalothrin co-treated with Allethrins] affects the expression of GDNF mRNA (PMID 34896426)
- [cypermethrin co-treated with decamethrin co-treated with fenvalerate co-treated with cyhalothrin co-treated with Allethrins] results in increased expression of GDNF mRNA (PMID 33396045)
- [Allethrins co-treated with cyhalothrin co-treated with cypermethrin co-treated with decamethrin co-treated with fenvalerate] results in decreased expression of GFRA1 mRNA (PMID 33051911)
- [cypermethrin co-treated with decamethrin co-treated with fenvalerate co-treated with cyhalothrin co-treated with Allethrins] results in decreased expression of GFRA1 mRNA (PMID 33396045, 34896426)
- afzelechin inhibits the reaction [decamethrin results in increased expression of GGT1 protein] (PMID 39971138)
- [cypermethrin co-treated with decamethrin co-treated with fenvalerate co-treated with cyhalothrin co-treated with Allethrins] results in decreased expression of GIMAP8 protein (PMID 34896426)
- [cypermethrin co-treated with decamethrin co-treated with fenvalerate co-treated with cyhalothrin co-treated with Allethrins] results in decreased expression of GNL1 protein (PMID 34896426)
- [cypermethrin co-treated with decamethrin co-treated with fenvalerate co-treated with cyhalothrin co-treated with Allethrins] results in increased expression of GNRH1 protein (PMID 34896426)
- afzelechin inhibits the reaction [decamethrin results in increased expression of GOT1 protein] (PMID 39971138)
- [cypermethrin co-treated with decamethrin co-treated with fenvalerate co-treated with cyhalothrin co-treated with Allethrins] results in decreased expression of GPHN protein (PMID 34896426)
- afzelechin inhibits the reaction [decamethrin results in increased expression of GPT protein] (PMID 39971138)
- [cypermethrin co-treated with decamethrin co-treated with fenvalerate co-treated with cyhalothrin co-treated with Allethrins] affects the activity of GPT protein (PMID 35678313)
- [cypermethrin co-treated with decamethrin co-treated with fenvalerate co-treated with cyhalothrin co-treated with Allethrins] results in increased activity of GPT protein (PMID 33396045)
- oleuropein inhibits the reaction [decamethrin results in increased expression of GPT protein] (PMID 28595958)
- Plant Extracts inhibits the reaction [decamethrin results in increased expression of GPT protein] (PMID 28595958)
- [cypermethrin co-treated with decamethrin co-treated with fenvalerate co-treated with cyhalothrin co-treated with Allethrins] results in decreased expression of GRIA3 protein (PMID 34896426)
- [cypermethrin co-treated with decamethrin co-treated with fenvalerate co-treated with cyhalothrin co-treated with Allethrins] results in decreased expression of GRIK5 protein (PMID 34896426)
- [cypermethrin co-treated with decamethrin co-treated with fenvalerate co-treated with cyhalothrin co-treated with Allethrins] results in decreased expression of GRM1 protein (PMID 34896426)
- [cypermethrin co-treated with decamethrin co-treated with fenvalerate co-treated with cyhalothrin co-treated with Allethrins] results in decreased expression of GRM5 protein (PMID 34896426)
- [cypermethrin co-treated with decamethrin co-treated with fenvalerate co-treated with cyhalothrin co-treated with Allethrins] results in decreased expression of GRN protein (PMID 34896426)
- afzelechin inhibits the reaction [decamethrin results in decreased activity of GSR protein] (PMID 39971138)
- afzelechin inhibits the reaction [decamethrin results in decreased activity of GST protein] (PMID 39971138)
- [cypermethrin co-treated with decamethrin co-treated with fenvalerate co-treated with cyhalothrin co-treated with Allethrins] results in decreased expression of GTF2I protein (PMID 34896426)
- [cypermethrin co-treated with decamethrin co-treated with fenvalerate co-treated with cyhalothrin co-treated with Allethrins] results in decreased expression of GUCY2E protein (PMID 34896426)
- [cypermethrin co-treated with decamethrin co-treated with fenvalerate co-treated with cyhalothrin co-treated with Allethrins] results in decreased expression of HADHA protein (PMID 34896426)
- [Allethrins co-treated with cyhalothrin co-treated with cypermethrin co-treated with decamethrin co-treated with fenvalerate] affects the expression of HDAC1 mRNA (PMID 33051911)
- [cypermethrin co-treated with decamethrin co-treated with fenvalerate co-treated with cyhalothrin co-treated with Allethrins] results in decreased expression of HDAC1 mRNA (PMID 33396045)
- [cypermethrin co-treated with decamethrin co-treated with fenvalerate co-treated with cyhalothrin co-treated with Allethrins] results in increased expression of HDAC1 mRNA (PMID 34896426)
- [Allethrins co-treated with cyhalothrin co-treated with cypermethrin co-treated with decamethrin co-treated with fenvalerate] affects the expression of HDAC10 mRNA (PMID 33051911)
- [cypermethrin co-treated with decamethrin co-treated with fenvalerate co-treated with cyhalothrin co-treated with Allethrins] results in decreased expression of HDAC10 mRNA (PMID 33396045, 34896426)
- [Allethrins co-treated with cyhalothrin co-treated with cypermethrin co-treated with decamethrin co-treated with fenvalerate] affects the expression of HDAC4 mRNA (PMID 33051911)
- [cypermethrin co-treated with decamethrin co-treated with fenvalerate co-treated with cyhalothrin co-treated with Allethrins] affects the expression of HDAC4 mRNA (PMID 33396045, 34896426)
- [fenvalerate co-treated with Allethrins co-treated with cypermethrin co-treated with decamethrin co-treated with cyhalothrin] results in decreased expression of HDAC4 mRNA (PMID 36053783)
- [cypermethrin co-treated with decamethrin co-treated with fenvalerate co-treated with cyhalothrin co-treated with Allethrins] affects the expression of HDC mRNA (PMID 34896426)
- [cypermethrin co-treated with decamethrin co-treated with fenvalerate co-treated with cyhalothrin co-treated with Allethrins] results in decreased expression of HIF1A mRNA (PMID 33396045)
- [cypermethrin co-treated with decamethrin co-treated with fenvalerate co-treated with cyhalothrin co-treated with Allethrins] results in increased expression of HIF1A mRNA (PMID 34896426)
- [cypermethrin co-treated with decamethrin co-treated with fenvalerate co-treated with cyhalothrin co-treated with Allethrins] results in decreased expression of HIF3A protein (PMID 34896426)
- afzelechin inhibits the reaction [decamethrin results in increased expression of HMGB1 mRNA] (PMID 39971138)
- afzelechin inhibits the reaction [decamethrin results in increased expression of HMGB1 protein] (PMID 39971138)
- [Allethrins co-treated with cyhalothrin co-treated with cypermethrin co-treated with decamethrin co-treated with fenvalerate] results in decreased expression of HMGCR mRNA (PMID 33051911)
- [cypermethrin co-treated with decamethrin co-treated with fenvalerate co-treated with cyhalothrin co-treated with Allethrins] affects the expression of HMGCR mRNA (PMID 34896426)
- [cypermethrin co-treated with decamethrin co-treated with fenvalerate co-treated with cyhalothrin co-treated with Allethrins] results in decreased expression of HMGCR mRNA (PMID 33396045)
- [fenvalerate co-treated with Allethrins co-treated with cypermethrin co-treated with decamethrin co-treated with cyhalothrin] results in increased expression of HMGCR mRNA (PMID 36053783)
- [Allethrins co-treated with cyhalothrin co-treated with cypermethrin co-treated with decamethrin co-treated with fenvalerate] results in decreased expression of HMGCS1 mRNA (PMID 33051911)
- [cypermethrin co-treated with decamethrin co-treated with fenvalerate co-treated with cyhalothrin co-treated with Allethrins] affects the expression of HMGCS1 mRNA (PMID 34896426)
- [cypermethrin co-treated with decamethrin co-treated with fenvalerate co-treated with cyhalothrin co-treated with Allethrins] results in decreased expression of HMGCS1 mRNA (PMID 33396045)
- [fenvalerate co-treated with Allethrins co-treated with cypermethrin co-treated with decamethrin co-treated with cyhalothrin] results in increased expression of HMGCS1 mRNA (PMID 36053783)
- 2-tert-butylhydroquinone inhibits the reaction [decamethrin results in increased expression of HMOX1 mRNA] (PMID 17676812)
- 2-tert-butylhydroquinone inhibits the reaction [decamethrin results in increased expression of HMOX1 protein] (PMID 17676812)
- Acetylcysteine inhibits the reaction [decamethrin results in increased expression of HMOX1 mRNA] (PMID 17540521)
- Acetylcysteine inhibits the reaction [decamethrin results in increased expression of HMOX1 protein] (PMID 17540521)
- afzelechin inhibits the reaction [decamethrin results in decreased activity of HMOX1 protein] (PMID 39971138)
- Buthionine Sulfoximine inhibits the reaction [decamethrin results in increased expression of HMOX1 mRNA] (PMID 23585199)
- Curcumin inhibits the reaction [decamethrin results in decreased expression of HMOX1 protein] (PMID 31454128)
- [cypermethrin co-treated with decamethrin co-treated with fenvalerate co-treated with cyhalothrin co-treated with Allethrins] affects the expression of HMOX1 mRNA (PMID 34896426)
- [cypermethrin co-treated with decamethrin co-treated with fenvalerate co-treated with cyhalothrin co-treated with Allethrins] results in decreased expression of HMOX1 mRNA (PMID 33396045)
- [Sitagliptin Phosphate co-treated with Curcumin] inhibits the reaction [decamethrin results in decreased expression of HMOX1 protein] (PMID 31454128)
- Sitagliptin Phosphate inhibits the reaction [decamethrin results in decreased expression of HMOX1 protein] (PMID 31454128)
- [Allethrins co-treated with cyhalothrin co-treated with cypermethrin co-treated with decamethrin co-treated with fenvalerate] results in decreased expression of HP1BP3 mRNA (PMID 33051911)
- [cypermethrin co-treated with decamethrin co-treated with fenvalerate co-treated with cyhalothrin co-treated with Allethrins] affects the expression of HP1BP3 mRNA (PMID 34896426)
- [cypermethrin co-treated with decamethrin co-treated with fenvalerate co-treated with cyhalothrin co-treated with Allethrins] results in decreased expression of HP1BP3 mRNA (PMID 33396045)
- [Allethrins co-treated with cyhalothrin co-treated with cypermethrin co-treated with decamethrin co-treated with fenvalerate] results in decreased expression of HSD17B3 mRNA (PMID 33051911)
- [cypermethrin co-treated with decamethrin co-treated with fenvalerate co-treated with cyhalothrin co-treated with Allethrins] affects the expression of HSD17B3 mRNA (PMID 33396045, 34896426)
- [Allethrins co-treated with cyhalothrin co-treated with cypermethrin co-treated with decamethrin co-treated with fenvalerate] affects the expression of HSD3B1 mRNA (PMID 33051911)
- [cypermethrin co-treated with decamethrin co-treated with fenvalerate co-treated with cyhalothrin co-treated with Allethrins] affects the expression of HSD3B1 mRNA (PMID 34896426)
- [cypermethrin co-treated with decamethrin co-treated with fenvalerate co-treated with cyhalothrin co-treated with Allethrins] results in increased expression of HSD3B1 mRNA (PMID 33396045)
- [Allethrins co-treated with cyhalothrin co-treated with cypermethrin co-treated with decamethrin co-treated with fenvalerate] results in decreased expression of HSF2 mRNA (PMID 33051911)
- [cypermethrin co-treated with decamethrin co-treated with fenvalerate co-treated with cyhalothrin co-treated with Allethrins] affects the expression of HSF2 mRNA (PMID 34896426)
- [cypermethrin co-treated with decamethrin co-treated with fenvalerate co-treated with cyhalothrin co-treated with Allethrins] results in decreased expression of HSF2 mRNA (PMID 33396045)
- Lycopene inhibits the reaction [decamethrin results in increased expression of HSPA4 mRNA] (PMID 23076637)
- [cypermethrin co-treated with decamethrin co-treated with fenvalerate co-treated with cyhalothrin co-treated with Allethrins] results in decreased expression of HTRA4 protein (PMID 34896426)
- [cypermethrin co-treated with decamethrin co-treated with fenvalerate co-treated with cyhalothrin co-treated with Allethrins] results in decreased expression of IGSF9 protein (PMID 34896426)
- afzelechin inhibits the reaction [decamethrin results in increased expression of IL1B mRNA] (PMID 39971138)
- afzelechin inhibits the reaction [decamethrin results in increased expression of IL1B protein] (PMID 39971138)
- Curcumin inhibits the reaction [decamethrin results in increased expression of IL1B protein] (PMID 31454128)
- [Sitagliptin Phosphate co-treated with Curcumin] inhibits the reaction [decamethrin results in increased expression of IL1B protein] (PMID 31454128)
- Sitagliptin Phosphate inhibits the reaction [decamethrin results in increased expression of IL1B protein] (PMID 31454128)
- afzelechin inhibits the reaction [decamethrin results in increased expression of IL6 mRNA] (PMID 39971138)
- afzelechin inhibits the reaction [decamethrin results in increased expression of IL6 protein] (PMID 39971138)
- Curcumin inhibits the reaction [decamethrin results in increased expression of IL6 protein] (PMID 31454128)
- [Sitagliptin Phosphate co-treated with Curcumin] inhibits the reaction [decamethrin results in increased expression of IL6 protein] (PMID 31454128)
- Sitagliptin Phosphate inhibits the reaction [decamethrin results in increased expression of IL6 protein] (PMID 31454128)
- [Allethrins co-treated with cyhalothrin co-treated with cypermethrin co-treated with decamethrin co-treated with fenvalerate] results in decreased expression of INHBA mRNA (PMID 33051911)
- [cypermethrin co-treated with decamethrin co-treated with fenvalerate co-treated with cyhalothrin co-treated with Allethrins] affects the expression of INHBA mRNA (PMID 33396045)
- [cypermethrin co-treated with decamethrin co-treated with fenvalerate co-treated with cyhalothrin co-treated with Allethrins] results in increased expression of INHBA protein (PMID 34896426)
- [cypermethrin co-treated with decamethrin co-treated with fenvalerate co-treated with cyhalothrin co-treated with Allethrins] results in decreased expression of INSR protein (PMID 34896426)
- [cypermethrin co-treated with decamethrin co-treated with fenvalerate co-treated with cyhalothrin co-treated with Allethrins] results in decreased expression of INSRR protein (PMID 34896426)
- [cypermethrin co-treated with decamethrin co-treated with fenvalerate co-treated with cyhalothrin co-treated with Allethrins] results in decreased expression of INTS14 protein (PMID 34896426)
- [cypermethrin co-treated with decamethrin co-treated with fenvalerate co-treated with cyhalothrin co-treated with Allethrins] results in decreased expression of IQSEC3 protein (PMID 34896426)
- [cypermethrin co-treated with decamethrin co-treated with fenvalerate co-treated with cyhalothrin co-treated with Allethrins] results in decreased expression of ITPKC protein (PMID 34896426)
- [cypermethrin co-treated with decamethrin co-treated with fenvalerate co-treated with cyhalothrin co-treated with Allethrins] results in decreased expression of ITSN1 protein (PMID 34896426)
- [cypermethrin co-treated with decamethrin co-treated with fenvalerate co-treated with cyhalothrin co-treated with Allethrins] results in decreased expression of KBTBD8 protein (PMID 34896426)
- [cypermethrin co-treated with decamethrin co-treated with fenvalerate co-treated with cyhalothrin co-treated with Allethrins] results in decreased expression of KCNA5 protein (PMID 34896426)
- [cypermethrin co-treated with decamethrin co-treated with fenvalerate co-treated with cyhalothrin co-treated with Allethrins] results in decreased expression of KCNB2 protein (PMID 34896426)
- [cypermethrin co-treated with decamethrin co-treated with fenvalerate co-treated with cyhalothrin co-treated with Allethrins] results in decreased expression of KCNH3 protein (PMID 34896426)
- [cypermethrin co-treated with decamethrin co-treated with fenvalerate co-treated with cyhalothrin co-treated with Allethrins] results in decreased expression of KCNT1 protein (PMID 34896426)
- [cypermethrin co-treated with decamethrin co-treated with fenvalerate co-treated with cyhalothrin co-treated with Allethrins] results in decreased expression of KDM3A protein (PMID 34896426)
- [cypermethrin co-treated with decamethrin co-treated with fenvalerate co-treated with cyhalothrin co-treated with Allethrins] affects the expression of KISS1 protein (PMID 34896426)
- [fenvalerate co-treated with Allethrins co-treated with cypermethrin co-treated with decamethrin co-treated with cyhalothrin] results in increased expression of KISS1 protein (PMID 36053783)
- [Allethrins co-treated with cyhalothrin co-treated with cypermethrin co-treated with decamethrin co-treated with fenvalerate] results in decreased expression of KITLG mRNA (PMID 33051911)
- [cypermethrin co-treated with decamethrin co-treated with fenvalerate co-treated with cyhalothrin co-treated with Allethrins] affects the expression of KITLG mRNA (PMID 34896426)
- [cypermethrin co-treated with decamethrin co-treated with fenvalerate co-treated with cyhalothrin co-treated with Allethrins] results in increased expression of KITLG mRNA (PMID 33396045)
- [cypermethrin co-treated with decamethrin co-treated with fenvalerate co-treated with cyhalothrin co-treated with Allethrins] results in decreased expression of KLF4 mRNA (PMID 33396045)
- [cypermethrin co-treated with decamethrin co-treated with fenvalerate co-treated with cyhalothrin co-treated with Allethrins] results in decreased expression of L3MBTL2 protein (PMID 34896426)
- [cypermethrin co-treated with decamethrin co-treated with fenvalerate co-treated with cyhalothrin co-treated with Allethrins] results in decreased expression of LCT protein (PMID 34896426)
- [cypermethrin co-treated with decamethrin co-treated with fenvalerate co-treated with cyhalothrin co-treated with Allethrins] results in decreased expression of LEF1 protein (PMID 34896426)
- [cypermethrin co-treated with decamethrin co-treated with fenvalerate co-treated with cyhalothrin co-treated with Allethrins] results in decreased expression of LEPR protein (PMID 34896426)
- [cypermethrin co-treated with decamethrin co-treated with fenvalerate co-treated with cyhalothrin co-treated with Allethrins] results in decreased expression of LHB protein (PMID 34896426)
- [fenvalerate co-treated with Allethrins co-treated with cypermethrin co-treated with decamethrin co-treated with cyhalothrin] results in decreased expression of LHB protein (PMID 36053783)
- [Allethrins co-treated with cyhalothrin co-treated with cypermethrin co-treated with decamethrin co-treated with fenvalerate] affects the expression of LHCGR mRNA (PMID 33051911)
- [cypermethrin co-treated with decamethrin co-treated with fenvalerate co-treated with cyhalothrin co-treated with Allethrins] results in decreased expression of LHCGR mRNA (PMID 34896426)
- [cypermethrin co-treated with decamethrin co-treated with fenvalerate co-treated with cyhalothrin co-treated with Allethrins] results in increased expression of LHCGR mRNA (PMID 33396045)
